Data on one enzyme class from the literature (BRENDA)
Reaction: ADP-glucose + protein = ADP + alpha-D-glucosyl-protein

Natural substrates and products:
- ADP-glucose + protein -> ADP + alpha-D-glucosyl-protein; Thermococcus hydrothermalis, Thermococcus hydrothermalis AL662 [Gruyer 2002]
- ADP-glucose + protein -> ADP + alpha-D-glucosyl-protein (the enzyme builds up alpha-1,4-glucan chains covalently bound to protein thus acting as an initiator of glycogen synthesis, once the saccharide linked to the protein has reached a certain size it is almost exclusively enlarged by another ADPglucose-dependent enzyme); Escherichia coli [Barengo 1978]

Substrates and products:
- ADP-glucose + protein -> ADP + alpha-D-glucosyl-protein; Escherichia coli [Barengo 1978]
- ADP-glucose + protein -> ADP + alpha-D-glucosyl-protein (best donor substrate, enzyme can also use UDP-glucose as donor substrate); Thermococcus hydrothermalis, Thermococcus hydrothermalis AL662 [Gruyer 2002]

Inhibitors (-):
- Brij-58; Escherichia coli [Barengo 1978]
- Lubrol; Escherichia coli [Barengo 1978]

KM:
- 0.9 mM for ADP-glucose; Thermococcus hydrothermalis [Gruyer 2002]

Localisation:
- membrane; Escherichia coli [Barengo 1978]

Post-translational modification:
- glycoprotein (contains alpha-1,4-glucosidic bonds); Escherichia coli [Barengo 1978]

Subunits:
- dimer (2 * 42000, SDS-PAGE); Thermococcus hydrothermalis [Gruyer 2002]

Molecular weight:
- 42000 Da (2 * 42000, SDS-PAGE); Thermococcus hydrothermalis [Gruyer 2002]
- 85000 Da (gel filtration); Thermococcus hydrothermalis [Gruyer 2002]

pH optimum:
- 5.5; Thermococcus hydrothermalis [Gruyer 2002]

pH range:
- 5.2-7.5 (half-maximal activity at pH 5.2 and pH 7.5); Thermococcus hydrothermalis [Gruyer 2002]

Temperature optimum:
- 30 °C (assay at); Escherichia coli [Barengo 1978]
- 80 °C; Thermococcus hydrothermalis [Gruyer 2002]

Temperature range:
- no activity at 25°C and 110°C; Thermococcus hydrothermalis [Gruyer 2002]
- 70-90 °C (55% activity at 70°C and 90°C); Thermococcus hydrothermalis [Gruyer 2002]

Thermal stability:
- 100 °C (half-life: 3 min, and 9.5 min in presence of 3.2 mM ADP-glucose); Thermococcus hydrothermalis [Gruyer 2002]
- 110 °C (inactivated, but in presence of 3.2 mM ADP-glucose the enzyme shows a half-life of 6 min); Thermococcus hydrothermalis [Gruyer 2002]
- 80 °C (stable for at least 2 h); Thermococcus hydrothermalis [Gruyer 2002]
- 90 °C (half-life: 26 min, and 52 min in presence of 3.2 mM ADP-glucose); Thermococcus hydrothermalis [Gruyer 2002]

Stability:
- 1% Brij-58 totally inhibited the enzyme activity of the stored enzyme preparation after 50 min; Escherichia coli [Barengo 1978]

Storage:
- 4°C, loss of about 90% activity after 30 days; Escherichia coli [Barengo 1978]

Purification:
- partial; Thermococcus hydrothermalis [Gruyer 2002]

Enzyme: EC 2.4.1.113: alpha-1,4-glucan-protein synthase (ADP-forming).
Class: Transferases > Glycosyltransferases > Hexosyltransferases
Synonyms: adenosine diphosphoglucose-protein glucosyltransferase, ADP-glucose:protein glucosyltransferase, glucosyltransferase, adenosine diphosphoglucose-protein
Protein:
- Escherichia coli [Barengo 1978]
- AL662; Thermococcus hydrothermalis, Thermococcus hydrothermalis AL662 [Gruyer 2002]

References:
[Barengo 1978] Barengo, R.; Krisman, C.R. Initiation of glycogen biosynthesis in Escherichia coli. Studies of the properties of the enzymes involved (1978), Biochim. Biophys. Acta, 540, 190-196.
[Gruyer 2002] Gruyer, S.; Legin, E.; Bliard, C.; Ball, S.; Duchiron, F. The endopolysaccharide metabolism of the hyperthermophilic archeon Thermococcus hydrothermalis: polymer structure and biosynthesis (2002), Curr. Microbiol., 44, 206-211.